Pdia3: innate immunity interactions
Curated in InnateDB. Organism: Mus musculus.

- Tap1 physically associates with Pdia3 (physical association). coimmunoprecipitation, T cell, T-cell lymphoma cell, PMID 9545232